Pathway: malonyl-CoA biosynthesis
Organism: Prochlorococcus marinus subsp. pastoris (strain CCMP1986 / NIES-2087 / MED4)

Class: Lipid metabolism

Sub-pathway: malonyl-CoA from acetyl-CoA
Step 1 of 1: Acetyl-coenzyme A carboxylase carboxyl transferase subunit alpha, gene accA (PMM0534), UniProt Q7V2E6, EC 2.1.3.15
  N(6)-carboxybiotinyl-L-lysyl-[protein] + acetyl-CoA = N(6)-biotinyl-L-lysyl-[protein] + malonyl-CoA [RHEA:54728]
  Location: Cytoplasm
  Evidence for the pathway: by sequence model
Step 1 of 1: Acetyl-coenzyme A carboxylase carboxyl transferase subunit beta, gene accD (PMM0784), UniProt Q7V1S1, EC 2.1.3.15
  N(6)-carboxybiotinyl-L-lysyl-[protein] + acetyl-CoA = N(6)-biotinyl-L-lysyl-[protein] + malonyl-CoA [RHEA:54728]
  Cofactors: Zn(2+)
  Location: Cytoplasm
  Evidence for the pathway: by sequence model
